A biochemical reaction

[Equation]
GTP + Gentamicin C <=> GDP + Gentamicin C 2''-phosphate

[Compounds]
  GDP (C00035, C10H15N5O11P2)
  GTP (C00044, C10H16N5O14P3)
  Gentamicin C (C01918, C19H37N5O7(R1)(R2))
  Gentamicin C 2''-phosphate (C21240, C19H38N5O10P(R1)(R2))

[Substrate-product pairs]
  GDP / GTP (RC00002)
  Gentamicin C / Gentamicin C 2''-phosphate (RC00078)

This reaction is GTP:gentamicin-C 2''-O-phosphotransferase.
KEGG reaction R11229

[Enzymes]
  aminoglycoside 2''-phosphotransferase (EC 2.7.1.190)

[Orthologs]
  aminoglycoside 2''-phosphotransferase (aphD, K17910)
  bifunctional aminoglycoside 6'-N-acetyltransferase / aminoglycoside 2''-phosphotransferase (aacA-aphD, K19883)

[Cross-references]
  RHEA: 48875
